Hydrogen sulfide biosynthesis in Neurospora crassa (strain ATCC 24698 / 74-OR23-1A / CBS 708.71 / DSM 1257 / FGSC 987)

Class: Sulfur metabolism

Sub-pathway: sulfite from sulfate
Step 1 of 3: Sulfate adenylyltransferase, gene cys-11, UniProt Q7SE75, EC 2.7.7.4
  sulfate + ATP + H(+) = adenosine 5'-phosphosulfate + diphosphate [RHEA:18133]
  Regulation: Allosterically inhibited by 3'-phosphoadenosine 5'-phosphosulfate (PAPS).
  Location: Cytoplasm
  Evidence for the pathway: by sequence model
